Type: protein
Organism: Homo sapiens

Targets:
- [this protein] up-regulates NfKb-p65/p50 (complex) (indirect). PMID 12761501
- [this protein] up-regulates the activity of choline (small molecule) by relocalization. PMID 21367571

Regulator: SLC44A2
Identifier: Q8IWA5
Protein name: Choline transporter-like protein 2